MNXR178018: NADPH-thioredoxin reductase

Reaction: NADP(+) (MNXM5) + Red-Thioredoxin (MNXM741336) = Ox-Thioredoxin (MNXM729080) + NADPH (MNXM738702)
Mass and charge balanced.
Compounds:
- NADP(+) (MNXM5; chebi:58349), C21H25N7O17P3, charge -3, SMILES NC(=O)C1=CC=C[N+]([C@@H]2O[C@H](COP(=O)([O-])OP(=O)([O-])OC[C@H]3O[C@@H](N4C=NC5=C4N=CN=C5N)[C@H](OP(=O)([O-])[O-])[C@@H]3O)[C@@H](O)[C@H]2O)=C1
- Red-Thioredoxin (MNXM741336; seedM:cpd28060), C10H14N4O4S2*4, charge 0, SMILES [*][NH2+]C(C[S-])C(=O)NC([*])C(=O)NC([*])C(=O)NC(CS)C([*])=O
- Ox-Thioredoxin (MNXM729080; seedM:cpd27735), C10H13N4O4S2*4, charge 1, SMILES [*][NH2+]C1CSSCC(C([*])=O)NC(=O)C([*])NC(=O)C([*])NC1=O
- NADPH (MNXM738702; chebi:57783), C21H26N7O17P3, charge -4, SMILES NC(=O)C1=CN([C@@H]2O[C@H](COP(=O)([O-])OP(=O)([O-])OC[C@H]3O[C@@H](N4C=NC5=C4N=CN=C5N)[C@H](OP(=O)([O-])[O-])[C@@H]3O)[C@@H](O)[C@H]2O)C=CC1
EC numbers: 1.8.1.9 (thioredoxin-disulfide reductase (NADPH))

The same reaction in each source database:
- ModelSEED rxn27318 (NADPH-thioredoxin reductase; NADP-thioredoxin reductase; NADPH2:oxidized thioredoxin oxidoreductase; THIOREDOXIN-REDUCT-NADPH-RXN.c; thioredoxin reductase (NADPH); thioredoxin-disulfide reductase; thioredoxin:NADP+ oxidoreductase): NADP + Red-Thioredoxin = NADPH + H+ + Ox-Thioredoxin
- ModelSEED rxn38721 (THIOREDOXIN-REDUCT-NADPH-RXN.d; NADP-thioredoxin reductase; NADPH-thioredoxin reductase; NADPH2:oxidized thioredoxin oxidoreductase; thioredoxin reductase (NADPH); thioredoxin-disulfide reductase; thioredoxin:NADP+ oxidoreductase): NADP + Red-Thioredoxin = NADPH + H+ + Ox-Thioredoxin
- ModelSEED rxn38722 (THIOREDOXIN-REDUCT-NADPH-RXN.e; NADP-thioredoxin reductase; NADPH-thioredoxin reductase; NADPH2:oxidized thioredoxin oxidoreductase; thioredoxin reductase (NADPH); thioredoxin-disulfide reductase; thioredoxin:NADP+ oxidoreductase): NADP + Red-Thioredoxin = NADPH + H+ + Ox-Thioredoxin
